Regulon: KdgR regulon
Species: Bacillus pumilus SAFR-032
Database: RegPrecise 3
Biological process: Galacturonate utilization; Glucuronate utilization
Effector: 2-keto-3-deoxygluconate
Regulator family: LacI
Regulator locus tag: BPUM_3245
Regulog: KdgR - Bacillales
Regulator type: Transcription factor
Regulation mode: repressor
Size: 5 genes in 3 operons
Method: comparative genomics reconstruction; positions are relative to the first gene's start codon

Regulated operons:
- kduI-kduD. Sites: TTCGAAACCGATTTCAAA at -226 (score 5.5); CTTGAAACCGATACCAAA at -65 (score 5.8). Genes: kduI (BPUM_3246): 4-deoxy-L-threo-5-hexosulose-uronate ketol-isomerase (EC 5.3.1.17); kduD (BPUM_3247): 2-deoxy-D-gluconate 3-dehydrogenase (EC 1.1.1.125).
- kdgK-kdgA. Site: TTTGAAACCGGTACCAAG at -33 (score 6). Genes: kdgK (BPUM_3244): 2-dehydro-3-deoxygluconate kinase (EC 2.7.1.45); kdgA (BPUM_3243): 4-Hydroxy-2-oxoglutarate aldolase (EC 4.1.3.16) / 2-dehydro-3-deoxyphosphogluconate aldolase (EC 4.1.2.14).
- kdgR. Sites: TTTGGTATCGGTTTCAAG at -215 (score 5.8); TTTGAAATCGGTTTCGAA at -54 (score 5.5). Genes: kdgR (BPUM_3245): Transcriptional regulator of pectin utilization, LacI family.
